Ortholog: divisome-associated membrane protein
KEGG ortholog K22718
Symbol: blr

[Genes in model organisms]
* Escherichia coli K-12 MG1655: blr
